Eps8l2 (MGI:MGI:2138828)
Organism: Mus musculus
Type: Gene Ontology causal activity model

Annotated activities:
- Eps8l2 has actin filament binding [PMID 14565974]
- Eps8l2 acts causally upstream of or within Rac protein signal transduction [PMID 14565974]
Other statements:
- Eps8l2 (located in ruffle) [PMID 14565974]